SynGO synapse annotation of Nrxn3
GO-CAM causal activity model. Organism: Mus musculus.
Rationale: In inhibitory olfactory bulb synapses, the neurexin-3a/b deletion caused a selective decrease in presynaptic GABA release (Fig. 7) without a change in postsynaptic receptor composition (Fig. 6). 1/11/2017 Pim - The paper uses DKO of neurexin-3alpha and neurexin-3beta genes (Fig.6/7) Data on the neurexin-3alpha is also included in Supplementary Fig. 2. Overall, the data for this paper directly supports a role for neurexin-3alpha, and a IGI relation of neurexin-3beta that is based on supposed functional redundancy between paralogs and author intent.. Experimental description: Conditional KO mice were studied

Annotated activities:
1. activity of Nrxn3 [PMID 26030848]
   part of: presynaptic modulation of chemical synaptic transmission (occurs in GABA-ergic synapse (part of olfactory bulb)) [PMID 26030848]

Gene products: Nrxn3